MYCL: pathway-derived functional interactions
Reactome functional interaction network. Organism: Homo sapiens.

- MYCL is acted on by [catalysis, shared input] TCF7L1, TCF7L2.
- MYCL is acted on by [catalysis] ARID1A, BCL9, CREBBP, CTNNB1, EP300, EP400, HELLS, HLTF, LEF1, PYGO1, PYGO2, SMAD1, SMAD4, SMARCA1, SMARCA2, SMARCA4, SMARCA5, SMARCAL1, SMARCB1, SMARCC1, SMARCC2, SMARCD1, SMARCD2, SMARCD3, SMARCE1, SRCAP.